# Fulvine
KEGG compound C10304

## Properties
* Formula: C16H23NO5
* Exact mass: 309.1576
* Mol weight: 309.36

## Classification
* Phytochemical compounds > Alkaloids > Alkaloids derived from ornithine > Pyrrolizidine alkaloids

## Cross-references
* CAS: 6029-87-4
* PubChem: 12490
* ChEBI: 5187
* KNApSAcK: C00002087
* J-GLOBAL: J2.773.011F
